Relations of Homo sapiens NME3 in Recon X, through Pathway Commons
Pathway Commons derived these pairs by rule from the database's reactions. Any PMIDs belong to those reactions, and may not test the pair.

NME3 catalyses a step that follows the step catalysed by A4GALT [PMID 10747952, 10748143, 11896312]; AACS [PMID 7061426, 7150652, 8717435, 16906315]; ACAD8 [PMID 11768308]; ACAD9 [PMID 11768308]; ACADL [PMID 11768308]; ACADM [PMID 11768308]; ACADVL [PMID 11768308]; ACO1 [PMID 7061426, 7150652, 8717435, 16906315]; ACO2 [PMID 7061426, 7150652, 8717435, 16906315]; ACOT8 [PMID 179827, 9305892]; ACOX1 [PMID 11768308]; ACOX3 [PMID 11768308]; ACSL1 [PMID 1735445, 1988962, 2355017, 6361812, 7061426, 7150652 and 5 more]; ACSL3 [PMID 1735445, 1988962, 2355017, 6361812, 7061426, 7150652 and 5 more]; ACSL4 [PMID 1735445, 1988962, 2355017, 6361812, 7061426, 7150652 and 5 more]; ACSL5 [PMID 1735445, 1988962, 2355017, 6361812, 7061426, 7150652 and 5 more]; ACSS1 [PMID 7061426, 7150652, 8717435, 16906315]; ACSS2 [PMID 7061426, 7150652, 8717435, 16906315]; ACSS3 [PMID 7061426, 7150652, 8717435, 16906315]; ADH1A [PMID 1968061, 3511062, 4436331, 8460164]; ADH1B [PMID 1968061, 3511062, 4436331, 8460164]; ADH1C [PMID 1968061, 3511062, 4436331, 8460164]; ADH4 [PMID 1968061, 3511062, 4436331, 8460164]; ADH5 [PMID 1968061, 3511062, 4436331, 8460164]; ADH6 [PMID 1968061, 3511062, 4436331, 8460164].
NME3 catalyses a step that follows the step catalysed by ADH7 [PMID 1968061, 3511062, 4436331, 8460164]; AK1; AK5 [PMID 9434148, 10215863]; AK7; ALDH1A3 [PMID 11078702]; ALDH3A1 [PMID 11078702]; ALDH3B1 [PMID 11078702]; ALDH3B2 [PMID 11078702]; ALDH5A1 [PMID 4276999, 11945275]; ALG5 [PMID 8280060, 10359825]; AOX1 [PMID 131802, 1810251]; APRT [PMID 6014, 20958, 1296212, 3003500, 4383524, 4391087 and 12 more]; ASNS [PMID 1968061, 2564390, 2886907, 3511062]; ATP6V0A1 [PMID 9572882, 9916796, 10224039, 10888887, 12628346, 18157129 and 2 more]; ATP6V0A2 [PMID 10224039, 12628346]; ATP6V0A4 [PMID 10224039, 12628346]; ATP6V0B [PMID 9572882, 9916796, 10224039, 10888887, 12628346, 18157129 and 2 more]; ATP6V0C [PMID 9572882, 9916796, 10224039, 10888887, 12628346, 18157129 and 2 more]; ATP6V0D1 [PMID 9572882, 9916796, 10224039, 10888887, 12628346, 18157129 and 2 more]; ATP6V0D2 [PMID 10224039, 12628346]; ATP6V0E1 [PMID 9572882, 9916796, 10224039, 10888887, 12628346, 18157129 and 2 more]; ATP6V1A [PMID 9572882, 9916796, 10224039, 10888887, 12628346, 18157129 and 2 more]; ATP6V1B1 [PMID 10224039, 12628346]; ATP6V1B2 [PMID 9572882, 9916796, 10224039, 10888887, 12628346, 18157129 and 2 more]; ATP6V1C1 [PMID 9572882, 9916796, 10224039, 10888887, 12628346, 18157129 and 2 more].
NME3 catalyses a step that follows the step catalysed by ATP6V1C2 [PMID 10224039, 12628346]; ATP6V1D [PMID 9572882, 9916796, 10224039, 10888887, 12628346, 18157129 and 2 more]; ATP6V1E1 [PMID 9572882, 9916796, 10224039, 10888887, 12628346, 18157129 and 2 more]; ATP6V1E2 [PMID 10224039, 12628346]; ATP6V1F [PMID 9572882, 9916796, 10224039, 10888887, 12628346, 18157129 and 2 more]; ATP6V1G1 [PMID 9572882, 9916796, 10224039, 10888887, 12628346, 18157129 and 2 more]; ATP6V1G2 [PMID 10224039, 12628346]; ATP6V1G3 [PMID 10224039, 12628346]; ATP6V1H [PMID 9572882, 9916796, 10224039, 10888887, 12628346, 18157129 and 2 more]; BCAT1 [PMID 1968061, 3511062, 6933702, 9165094]; CAD [PMID 1968061, 3511062]; CFAP410 [PMID 1735445, 1988962, 2355017, 6361812, 7892212]; CMPK1 [PMID 10462544, 11912132]; CRAT [PMID 1735445, 1988962, 2355017, 3759988, 6361812, 7892212 and 1 more]; CTPS1; CTPS2 [PMID 1968061, 3511062]; CYB5D1 [PMID 1296212, 3003500, 4762917, 4797019, 4822504, 5059882 and 4 more]; DPM2 [PMID 7680492, 8193350, 8407896, 8806613, 9325057, 9463366 and 5 more]; DTYMK [PMID 8024690, 8967971, 10585400]; ELOVL1 [PMID 1735445, 1988962, 2355017, 6361812, 7892212, 10970790]; ENO2 [PMID 5939, 6626557, 8967971, 10585400]; ENO3 [PMID 5939, 6626557, 8967971, 10585400]; ENTPD1 [PMID 31912, 237878, 1968061, 3511062, 4380255, 8981046 and 3 more]; ENTPD2 [PMID 31912, 237878, 1968061, 3511062, 4380255, 8981046 and 3 more]; ENTPD3 [PMID 31912, 237878, 1968061, 3511062, 4380255, 8981046 and 3 more].
NME3 catalyses a step that follows the step catalysed by ENTPD8 [PMID 31912, 237878, 1968061, 3511062, 4380255, 8981046 and 3 more]; ESD [PMID 1968061, 3511062, 4436331, 8460164]; FTCD [PMID 1968061, 3511062, 12815595]; GFPT1 [PMID 1460020, 1968061, 3511062, 10198162, 11842094]; GFPT2 [PMID 1460020, 1968061, 3511062, 10198162, 11842094]; GLUL [PMID 1296212, 3003500, 4762917, 4797019, 4822504, 5059882 and 1 more]; GMPS [PMID 1968061, 3511062]; GNE [PMID 10330343, 10431835]; GOT1 [PMID 1968061, 2225456, 3346220, 3511062, 6930651, 7113743 and 2 more]; GPT [PMID 1296212, 1968061, 3003500, 3511062, 4762917, 4797019 and 6 more]; GPT2 [PMID 1296212, 1968061, 3003500, 3511062, 4762917, 4797019 and 6 more]; GPX2 [PMID 1968061, 3511062, 15802613, 17015272, 17015273]; GPX4 [PMID 1968061, 3511062, 15802613, 17015272, 17015273]; GSR [PMID 1968061, 3511062, 10708558]; GSS [PMID 1968061, 3511062]; GUK1 [PMID 8663313]; GYG1 [PMID 8602861, 9857012, 15238248]; GYG2 [PMID 8602861, 9857012, 15238248]; GYS1 [PMID 8602861, 9857012, 15238248]; GYS2 [PMID 8602861, 9857012, 15238248]; HACD1 [PMID 1296212, 1968061, 3003500, 3511062, 4762917, 4797019 and 8 more]; HACD2 [PMID 1296212, 1968061, 3003500, 3511062, 4762917, 4797019 and 8 more]; HAGH [PMID 1968061, 3511062, 8550579, 15117945]; HAS2 [PMID 8651928, 8798477, 8798544, 9083017, 12512858]; HAS3 [PMID 8651928, 8798477, 8798544, 9083017, 12512858].
NME3 catalyses a step that follows the step catalysed by HIBCH [PMID 1968061, 3511062]; HMGCR [PMID 1735445, 1988962, 2355017, 2991281, 6361812, 7892212 and 2 more]; HPRT1 [PMID 6014, 20958, 1296212, 3003500, 4383524, 4391087 and 12 more]; IDH1 [PMID 1735445, 1988962, 2355017, 6361812, 7892212]; IDH2 [PMID 1735445, 1988962, 2355017, 6361812, 7892212]; ITPA [PMID 10727395]; KIAA0319 [PMID 4276999, 11945275]; KYAT1 [PMID 1968061, 3511062, 8908429, 10559215, 10756023, 13357462 and 1 more]; LDHA [PMID 1296212, 2440048, 3003500, 4762917, 4797019, 4822504 and 6 more]; LDHAL6A [PMID 1296212, 2440048, 3003500, 4762917, 4797019, 4822504 and 6 more]; LDHAL6B [PMID 1296212, 2440048, 3003500, 4762917, 4797019, 4822504 and 6 more]; LDHB [PMID 1296212, 2440048, 3003500, 4762917, 4797019, 4822504 and 6 more]; LDHD [PMID 1296212, 3003500, 4762917, 4797019, 4822504, 5059882 and 5 more]; LGSN [PMID 1296212, 3003500, 4762917, 4797019, 4822504, 5059882 and 1 more]; MARK1 [PMID 1735445, 1988962, 2355017, 6361812, 7892212]; ME1 [PMID 1296212, 1993674, 3003500, 4762917, 4797019, 4822504 and 4 more]; MECR [PMID 1968061, 3511062, 9639574, 15845418, 16600197]; MPST [PMID 1296212, 3003500, 4762917, 4797019, 4822504, 4828222 and 4 more]; NADK; NADSYN1 [PMID 1968061, 3511062]; NME1 [PMID 8967971, 10585400]; NME1-NME2 [PMID 8967971, 10585400]; NME2 [PMID 8967971, 10585400]; NME4 [PMID 8967971, 10585400]; NME5 [PMID 8967971, 10585400].
NME3 catalyses a step that follows the step catalysed by NME6 [PMID 8967971, 10585400]; NME7 [PMID 8967971, 10585400]; NUDT2 [PMID 7767787, 9479504]; OPLAH [PMID 1968061, 3511062, 9751079]; OTC [PMID 7061426, 7150652, 8717435, 16906315]; PCK1 [PMID 8325643, 8967971, 10585400, 17211624, 17888579, 17888580]; PECR [PMID 1968061, 3511062, 9639574, 15845418, 16600197]; PFKL [PMID 1735445, 1988962, 2355017, 6361812, 7892212]; PFKM [PMID 1735445, 1988962, 2355017, 6361812, 7892212]; PFKP [PMID 1735445, 1988962, 2355017, 6361812, 7892212]; PIGA [PMID 7680492, 8193350, 8407896, 8806613, 9325057, 9463366 and 5 more]; PIGC [PMID 7680492, 8193350, 8407896, 8806613, 9325057, 9463366 and 5 more]; PIGH [PMID 7680492, 8193350, 8407896, 8806613, 9325057, 9463366 and 5 more]; PIGP [PMID 7680492, 8193350, 8407896, 8806613, 9325057, 9463366 and 5 more]; PIGQ [PMID 7680492, 8193350, 8407896, 8806613, 9325057, 9463366 and 5 more]; PKLR [PMID 3126495, 8967971, 10585400]; PKM [PMID 1854723, 8967971, 10585400]; PPAT [PMID 1968061, 3511062, 8106516, 8380692, 9108165]; PPCDC [PMID 438652, 1735445, 1988962, 2355017, 6173037, 6361812 and 4 more]; QPRT [PMID 422125, 1577759, 4288894, 4803836, 9689047]; RRM1 [PMID 14729598, 16376858]; RRM2 [PMID 14729598, 16376858]; SGPL1 [PMID 1459, 8132483, 14598172, 18406340]; SI [PMID 11945275]; SLC15A2 [PMID 1968061, 3511062, 12905028].
NME3 catalyses a step that follows the step catalysed by SLC16A3 [PMID 1296212, 3003500, 4762917, 4797019, 4822504, 5059882 and 13 more]; SLC16A7 [PMID 1296212, 3003500, 4762917, 4797019, 4822504, 5059882 and 14 more]; SLC1A1 [PMID 1968061, 3511062, 14530974]; SLC1A2 [PMID 1968061, 3511062, 14530974]; SLC1A4 [PMID 1968061, 3511062, 11824937, 14502423]; SLC1A5 [PMID 1296212, 3003500, 4762917, 4797019, 4822504, 5059882 and 2 more]; SLC1A6 [PMID 1968061, 3511062, 14530974]; SLC1A7 [PMID 1968061, 3511062, 14530974]; SLC25A12 [PMID 1968061, 3511062, 14598172]; SLC25A13 [PMID 1968061, 3511062, 14598172]; SLC25A18 [PMID 1968061, 3511062, 14598172]; SLC25A19 [PMID 1296212, 3003500, 4762917, 4797019, 4822504, 5059882 and 9 more]; SLC25A20 [PMID 1968061, 3511062, 10823827]; SLC25A22 [PMID 1968061, 3511062, 14598172]; SLC25A4 [PMID 14598172]; SLC27A2 [PMID 1735445, 1988962, 2355017, 6361812, 7061426, 7150652 and 5 more]; SLC27A5 [PMID 1735445, 1988962, 2355017, 6361812, 6639941, 7892212]; SLC38A1 [PMID 1296212, 3003500, 4762917, 4797019, 4822504, 5059882 and 7 more]; SLC38A2 [PMID 1296212, 3003500, 4762917, 4797019, 4822504, 5059882 and 7 more]; SLC38A3 [PMID 1296212, 3003500, 4762917, 4797019, 4822504, 5059882 and 3 more]; SLC38A4 [PMID 1296212, 3003500, 4762917, 4797019, 4822504, 5059882 and 7 more]; SLC38A5 [PMID 1296212, 3003500, 4762917, 4797019, 4822504, 5059882 and 3 more]; SLC3A2 [PMID 1296212, 3003500, 4762917, 4797019, 4822504, 5059882 and 6 more]; SLC6A14 [PMID 1296212, 3003500, 4762917, 4797019, 4822504, 5059882 and 8 more]; SLC7A10 [PMID 1296212, 3003500, 4762917, 4797019, 4822504, 5059882 and 4 more].
NME3 catalyses a step that follows the step catalysed by SLC7A5 [PMID 1296212, 3003500, 4762917, 4797019, 4822504, 5059882 and 3 more]; SLC7A6 [PMID 1296212, 3003500, 4762917, 4797019, 4822504, 5059882 and 8 more]; SLC7A7 [PMID 1296212, 3003500, 4762917, 4797019, 4822504, 5059882 and 3 more]; SLC7A9 [PMID 1296212, 1968061, 3003500, 3511062, 4762917, 4797019 and 9 more]; SOAT1 [PMID 1735445, 1988962, 2355017, 6361812, 7892212, 8407899 and 1 more]; TCIRG1 [PMID 10224039, 12628346]; TMEM54 [PMID 1296212, 3003500, 4762917, 4797019, 4822504, 5059882 and 3 more]; UCK1 [PMID 1527001, 7864626, 8509416, 10449533, 11108725, 17180682]; UCK2 [PMID 1527001, 7864626, 8509416, 10449533, 11108725, 17180682]; UEVLD [PMID 1296212, 2440048, 3003500, 4762917, 4797019, 4822504 and 6 more]; UGP2 [PMID 9119383]; UGT1A1 [PMID 1339448, 2229315, 2627761, 3090812, 3988241, 7263841 and 11 more].
NME3 catalyses a step that precedes the step catalysed by AACS [PMID 7061426, 7150652, 8717435, 16906315]; ACAA1 [PMID 1735445, 1988962, 2355017, 6361812, 7892212, 8584017]; ACAA2 [PMID 1735445, 1988962, 2355017, 6361812, 7892212, 8584017]; ACAD8 [PMID 11768308]; ACAD9 [PMID 11768308]; ACADL [PMID 11768308]; ACADM [PMID 11768308]; ACADVL [PMID 11768308]; ACAT1 [PMID 1735445, 1988962, 2355017, 6361812, 7892212, 8584017]; ACAT2 [PMID 1735445, 1988962, 2355017, 6361812, 7892212, 8584017]; ACO1 [PMID 7061426, 7150652, 8717435, 16906315]; ACO2 [PMID 7061426, 7150652, 8717435, 16906315]; ACOT8 [PMID 179827, 9305892]; ACOX1 [PMID 11768308]; ACOX3 [PMID 11768308]; ACSL1 [PMID 1735445, 1988962, 2355017, 6361812, 7061426, 7150652 and 5 more]; ACSL3 [PMID 1735445, 1988962, 2355017, 6361812, 7061426, 7150652 and 5 more]; ACSL4 [PMID 1735445, 1988962, 2355017, 6361812, 7061426, 7150652 and 5 more]; ACSL5 [PMID 1735445, 1988962, 2355017, 6361812, 7061426, 7150652 and 6 more]; ACSS1 [PMID 7061426, 7150652, 8717435, 16906315]; ACSS2 [PMID 7061426, 7150652, 8717435, 16906315]; ACSS3 [PMID 7061426, 7150652, 8717435, 16906315]; ADCY1 [PMID 1427768, 7860067, 7959689, 8076676, 10481931, 11299302 and 7 more]; ADCY10 [PMID 1427768, 7860067, 7959689, 8076676, 10481931, 11299302 and 7 more]; ADCY3 [PMID 1427768, 7860067, 7959689, 8076676, 10481931, 11299302 and 7 more].
NME3 catalyses a step that precedes the step catalysed by ADCY4 [PMID 1427768, 7860067, 7959689, 8076676, 10481931, 11299302 and 7 more]; ADCY5 [PMID 1427768, 7860067, 7959689, 8076676, 10481931, 11299302 and 7 more]; ADCY6 [PMID 1427768, 7860067, 7959689, 8076676, 10481931, 11299302 and 7 more]; ADCY7 [PMID 1427768, 7860067, 7959689, 8076676, 10481931, 11299302 and 7 more]; ADCY9 [PMID 1427768, 7860067, 7959689, 8076676, 10481931, 11299302 and 7 more]; ADH1A [PMID 1968061, 3511062, 4436331, 8460164]; ADH1B [PMID 1968061, 3511062, 4436331, 8460164]; ADH1C [PMID 1968061, 3511062, 4436331, 8460164]; ADH4 [PMID 1968061, 3511062, 4436331, 8460164]; ADH5 [PMID 1968061, 3511062, 4436331, 8460164]; ADH6 [PMID 1968061, 3511062, 4436331, 8460164]; ADH7 [PMID 1968061, 3511062, 4436331, 8460164]; AK1; AK5 [PMID 9434148, 10215863]; AK7; ALDH1A3 [PMID 11078702]; ALDH3A1 [PMID 11078702]; ALDH3B1 [PMID 11078702]; ALDH3B2 [PMID 11078702]; ALDH5A1 [PMID 4276999, 11945275]; ANPEP [PMID 1968061, 3511062, 12675513]; AOX1 [PMID 131802, 1810251]; APRT [PMID 6014, 20958, 4383524, 4391087, 7107625, 7107626 and 5 more]; ATP6V0A1 [PMID 9572882, 9916796, 10224039, 10888887, 12628346, 18157129 and 2 more]; ATP6V0A2 [PMID 10224039, 12628346].
NME3 catalyses a step that precedes the step catalysed by ATP6V0A4 [PMID 10224039, 12628346]; ATP6V0B [PMID 9572882, 9916796, 10224039, 10888887, 12628346, 18157129 and 2 more]; ATP6V0C [PMID 9572882, 9916796, 10224039, 10888887, 12628346, 18157129 and 2 more]; ATP6V0D1 [PMID 9572882, 9916796, 10224039, 10888887, 12628346, 18157129 and 2 more]; ATP6V0D2 [PMID 10224039, 12628346]; ATP6V0E1 [PMID 9572882, 9916796, 10224039, 10888887, 12628346, 18157129 and 2 more]; ATP6V1A [PMID 9572882, 9916796, 10224039, 10888887, 12628346, 18157129 and 2 more]; ATP6V1B1 [PMID 10224039, 12628346]; ATP6V1B2 [PMID 9572882, 9916796, 10224039, 10888887, 12628346, 18157129 and 2 more]; ATP6V1C1 [PMID 9572882, 9916796, 10224039, 10888887, 12628346, 18157129 and 2 more]; ATP6V1C2 [PMID 10224039, 12628346]; ATP6V1D [PMID 9572882, 9916796, 10224039, 10888887, 12628346, 18157129 and 2 more]; ATP6V1E1 [PMID 9572882, 9916796, 10224039, 10888887, 12628346, 18157129 and 2 more]; ATP6V1E2 [PMID 10224039, 12628346]; ATP6V1F [PMID 9572882, 9916796, 10224039, 10888887, 12628346, 18157129 and 2 more]; ATP6V1G1 [PMID 9572882, 9916796, 10224039, 10888887, 12628346, 18157129 and 2 more]; ATP6V1G2 [PMID 10224039, 12628346]; ATP6V1G3 [PMID 10224039, 12628346]; ATP6V1H [PMID 9572882, 9916796, 10224039, 10888887, 12628346, 18157129 and 2 more]; BCAT1 [PMID 1968061, 3511062, 6933702, 9165094]; CAD [PMID 6469715, 8967971, 10347152, 10585400]; CDS1 [PMID 9115637]; CFAP410 [PMID 1735445, 1988962, 2355017, 6361812, 7892212]; CMAS [PMID 9689047]; CMPK1 [PMID 10462544, 11912132].
NME3 catalyses a step that precedes the step catalysed by CNDP1 [PMID 1296212, 3003500, 4762917, 4797019, 4822504, 4919261 and 5 more]; CNDP2 [PMID 1296212, 3003500, 4762917, 4797019, 4822504, 4919261 and 5 more]; CRAT [PMID 1735445, 1988962, 2355017, 3759988, 6361812, 7892212 and 1 more]; CTPS1 [PMID 16179339]; CTPS2 [PMID 10899599, 16179339]; DTYMK [PMID 8967971, 10585400]; ELOVL1 [PMID 1735445, 1988962, 2355017, 6361812, 7892212, 10970790]; ENO2 [PMID 5939, 6626557, 8967971, 10585400]; ENO3 [PMID 5939, 6626557, 8967971, 10585400]; ENTPD1 [PMID 31912, 237878, 1968061, 3511062, 4380255, 8529670 and 5 more]; ENTPD2 [PMID 31912, 237878, 1968061, 3511062, 4380255, 8981046 and 4 more]; ENTPD3 [PMID 31912, 237878, 1968061, 3511062, 4380255, 8981046 and 3 more]; ENTPD8 [PMID 31912, 237878, 1968061, 3511062, 4380255, 8981046 and 3 more]; ESD [PMID 1968061, 3511062, 4436331, 8460164]; FDFT1 [PMID 1318747, 1527001, 7864626, 8509416, 11108725, 17180682]; FPGS [PMID 1968061, 3511062, 10777604]; GAD1 [PMID 1924293, 1968061, 3511062, 8088791]; GAD2 [PMID 1924293, 1968061, 3511062, 8088791]; GCLC [PMID 1968061, 3511062]; GCLM [PMID 1968061, 3511062]; GGT1 [PMID 1296212, 1968061, 3003500, 3511062, 4762917, 4797019 and 4 more]; GLO1 [PMID 1968061, 3511062, 7684374, 8449929]; GLUL [PMID 1968061, 3511062]; GNE [PMID 4310599, 11278832]; GOT1 [PMID 1968061, 2225456, 3346220, 3511062, 6930651, 7113743 and 1 more].
NME3 catalyses a step that precedes the step catalysed by GPT [PMID 1296212, 1968061, 3003500, 3511062, 4762917, 4797019 and 6 more]; GPT2 [PMID 1296212, 1968061, 3003500, 3511062, 4762917, 4797019 and 6 more]; GPX2 [PMID 1968061, 3511062, 15802613, 17015272, 17015273]; GPX4 [PMID 1968061, 3511062, 15802613, 17015272, 17015273]; GUCY1A1 [PMID 1352257, 7601467, 7761400, 7777544, 7954658, 8838319 and 8 more]; GUCY1A2 [PMID 1352257, 7601467, 7761400, 7777544, 7954658, 8838319 and 8 more]; GUCY1B1 [PMID 1352257, 7601467, 7761400, 7777544, 7954658, 8838319 and 8 more]; GUCY1B2 [PMID 1352257, 7601467, 7761400, 7777544, 7954658, 8838319 and 8 more]; GUCY2C [PMID 1352257, 7601467, 7761400, 7777544, 7954658, 8838319 and 8 more]; GUCY2D [PMID 1352257, 7601467, 7761400, 7777544, 7954658, 8838319 and 8 more]; GUCY2F [PMID 1352257, 7601467, 7761400, 7777544, 7954658, 8838319 and 8 more]; GUK1; HADHB [PMID 1735445, 1988962, 2355017, 6361812, 7892212, 8584017]; HIBCH [PMID 1968061, 3511062]; HMGCR [PMID 9923963, 11306702]; HPRT1 [PMID 6014, 20958, 4383524, 4391087, 7107625, 7107626 and 5 more]; IDH1 [PMID 319948, 894284, 1296212, 1735445, 1988962, 2355017 and 11 more]; IDH2 [PMID 319948, 894284, 1296212, 1735445, 1988962, 2355017 and 11 more]; ITPA [PMID 7050910, 10727395, 11278832]; KIAA0319 [PMID 4276999, 11945275]; KYAT1 [PMID 1968061, 3511062, 8908429, 10559215, 10756023]; LAP3 [PMID 1968061, 3511062, 12675513]; LDHA [PMID 2440048, 8967971, 10585400, 11377399, 15240094]; LDHAL6A [PMID 2440048, 8967971, 10585400, 11377399, 15240094]; LDHAL6B [PMID 2440048, 8967971, 10585400, 11377399, 15240094].
NME3 catalyses a step that precedes the step catalysed by LDHB [PMID 2440048, 8967971, 10585400, 11377399, 15240094]; LDHD [PMID 8967971, 10585400, 11955284, 12127981]; LGSN [PMID 1968061, 3511062]; MARK1 [PMID 1735445, 1988962, 2355017, 6361812, 7892212]; MECR [PMID 1968061, 3511062, 9639574, 15845418, 16600197]; MYO5B [PMID 1735445, 1988962, 2355017, 6361812, 7892212, 8584017]; NADK; NANS [PMID 8967971, 10585400, 10749855]; NME1 [PMID 8967971, 10585400]; NME1-NME2 [PMID 8967971, 10585400]; NME2 [PMID 8967971, 10585400]; NME4 [PMID 8967971, 10585400]; NME5 [PMID 8967971, 10585400]; NME6 [PMID 8967971, 10585400]; NME7 [PMID 8967971, 10585400]; NPR1 [PMID 1352257, 7601467, 7761400, 7777544, 7954658, 8838319 and 8 more]; OTC [PMID 7061426, 7150652, 8717435, 16906315]; PCYT1A [PMID 7918629]; PCYT1B; PCYT2 [PMID 9083101]; PECR [PMID 1968061, 3511062, 9639574, 15845418, 16600197]; PFKL [PMID 1735445, 1988962, 2355017, 6361812, 7892212]; PFKM [PMID 1735445, 1988962, 2355017, 6361812, 7892212]; PFKP [PMID 1735445, 1988962, 2355017, 6361812, 7892212]; PKLR [PMID 3126495, 8967971, 10585400].
NME3 catalyses a step that precedes the step catalysed by PKM [PMID 1854723, 8967971, 10585400]; PLPBP [PMID 1296212, 3003500, 4762917, 4797019, 4822504, 5059882 and 1 more]; PPCDC [PMID 438652, 1735445, 1988962, 2355017, 6173037, 6361812 and 4 more]; PSAT1 [PMID 1968061, 3511062, 12633500]; QPRT [PMID 422125, 1577759, 4288894, 4803836, 9689047]; RPL36A [PMID 11923312, 12906824, 15893380]; RRM1 [PMID 14729598, 16376858]; RRM2 [PMID 14729598, 16376858]; SGPL1 [PMID 1459, 8132483, 14598172, 18406340]; SI [PMID 11945275]; SLC16A3 [PMID 7835905, 8476015, 8967971, 9425115, 9508842, 9649795 and 6 more]; SLC16A7 [PMID 7835905, 8476015, 8967971, 9425115, 9508842, 9649795 and 7 more]; SLC17A6 [PMID 1968061, 3511062, 11432869, 12811560, 15383652]; SLC17A7 [PMID 1968061, 3511062, 11432869, 12811560, 15383652]; SLC17A8 [PMID 1968061, 3511062, 11432869, 12811560, 15383652]; SLC1A4 [PMID 1296212, 3003500, 4762917, 4797019, 4822504, 5059882 and 2 more]; SLC1A5 [PMID 1296212, 3003500, 4762917, 4797019, 4822504, 5059882 and 2 more]; SLC25A12 [PMID 1968061, 3511062, 14598172]; SLC25A13 [PMID 1968061, 3511062, 14598172]; SLC25A18 [PMID 1968061, 3511062, 14598172]; SLC25A19 [PMID 8967971, 10585400, 11226231]; SLC25A22 [PMID 1968061, 3511062, 14598172]; SLC25A4 [PMID 14598172]; SLC27A2 [PMID 1735445, 1988962, 2355017, 6361812, 7061426, 7150652 and 5 more]; SLC27A5 [PMID 1735445, 1988962, 2355017, 6361812, 6639941, 7892212].
NME3 catalyses a step that precedes the step catalysed by SLC36A1 [PMID 1296212, 3003500, 4762917, 4797019, 4822504, 5059882 and 3 more]; SLC38A3 [PMID 1296212, 3003500, 4762917, 4797019, 4822504, 5059882 and 3 more]; SLC38A5 [PMID 1296212, 3003500, 4762917, 4797019, 4822504, 5059882 and 3 more]; SLC3A1 [PMID 1296212, 3003500, 4762917, 4797019, 4822504, 5059882 and 5 more]; SLC3A2 [PMID 1296212, 1968061, 3003500, 3511062, 4762917, 4797019 and 6 more]; SLC7A10 [PMID 1296212, 3003500, 4762917, 4797019, 4822504, 5059882 and 4 more]; SLC7A11 [PMID 1968061, 3511062, 14770310]; SLC7A5 [PMID 1296212, 3003500, 4762917, 4797019, 4822504, 5059882 and 3 more]; SLC7A6 [PMID 1296212, 3003500, 4762917, 4797019, 4822504, 5059882 and 6 more]; SLC7A9 [PMID 1296212, 1968061, 3003500, 3511062, 4762917, 4797019 and 13 more]; TCIRG1 [PMID 10224039, 12628346]; TMEM54 [PMID 8967971, 10585400]; UAP1 [PMID 8025165, 9603950]; UAP1L1 [PMID 9603950]; UCK1 [PMID 1527001, 7864626, 8509416, 10449533, 11108725, 17180682]; UCK2 [PMID 1527001, 7864626, 8509416, 10449533, 11108725, 17180682]; UEVLD [PMID 2440048, 8967971, 10585400, 11377399, 15240094]; UGP2 [PMID 8631325, 9119383].
NME3 controls consumption of (R)-carnitine [PMID 1735445, 1988962, 2355017, 6361812, 7892212]; 2'-deoxyinosine-5'-diphosphate [PMID 7050910]; 2-trans,6-trans-farnesyl diphosphate(3-) [PMID 1527001, 7864626, 8509416, 11108725, 17180682]; ADP; ATP(4-); CDP(3-); CTP(4-); GDP(3-); GTP(4-); IDP(3-); ITP(3-); L-cysteinylglycine [PMID 1968061, 3511062]; L-glutamate(1-) [PMID 1968061, 3511062]; L-glutamine [PMID 1296212, 3003500, 4762917, 4797019, 4822504, 5059882 and 1 more]; UDP(3-); UTP(4-); arachidonoyl-CoA(4-) [PMID 1735445, 1988962, 2355017, 6361812, 7892212]; coenzyme A(4-) [PMID 1735445, 1988962, 2355017, 6361812, 7892212]; dADP(3-); dATP(4-); dCDP(3-); dCTP; dGDP(3-); dGTP; dITP(4-) [PMID 7050910].
NME3 controls consumption of dTDP(3-) [PMID 8967971, 10585400]; dTTP(4-) [PMID 8967971, 10585400]; dUDP(3-); dUTP; glutathionate(1-) [PMID 1968061, 3511062]; phosphoenolpyruvate [PMID 8967971, 10585400]; presqualene diphosphate(3-) [PMID 1527001, 7864626, 8509416, 11108725, 17180682]; pyruvate [PMID 1296212, 3003500, 4762917, 4797019, 4822504, 5059882 and 3 more].
NME3 controls production of (R)-carnitine [PMID 1735445, 1988962, 2355017, 6361812, 7892212]; 2'-deoxyinosine-5'-diphosphate [PMID 7050910]; 2-oxoglutaramate [PMID 1296212, 3003500, 4762917, 4797019, 4822504, 5059882 and 1 more]; 2-trans,6-trans-farnesyl diphosphate(3-) [PMID 1527001, 7864626, 8509416, 11108725, 17180682]; ADP; ATP(4-); CDP(3-); CTP(4-); GDP(3-); GTP(4-); IDP(3-); ITP(3-); L-alanine [PMID 1296212, 3003500, 4762917, 4797019, 4822504, 5059882 and 1 more]; L-cysteinylglycine [PMID 1968061, 3511062]; L-glutamate(1-) [PMID 1968061, 3511062]; UDP(3-); UTP(4-); arachidonoyl-CoA(4-) [PMID 1735445, 1988962, 2355017, 6361812, 7892212]; coenzyme A(4-) [PMID 1735445, 1988962, 2355017, 6361812, 7892212]; dADP(3-); dATP(4-); dCDP(3-); dCTP; dGDP(3-); dGTP.
NME3 controls production of dITP(4-) [PMID 7050910]; dTDP(3-) [PMID 8967971, 10585400]; dTTP(4-) [PMID 8967971, 10585400]; dUDP(3-); dUTP; glutathionate(1-) [PMID 1968061, 3511062]; phosphoenolpyruvate [PMID 8967971, 10585400]; presqualene diphosphate(3-) [PMID 1527001, 7864626, 8509416, 11108725, 17180682]; pyruvate [PMID 8967971, 10585400].